Organism: Lachancea thermotolerans (strain ATCC 56472 / CBS 6340 / NRRL Y-8284) (Yeast) (Kluyveromyces thermotolerans)

Sub-pathway: L-ornithine and N-acetyl-L-glutamate from L-glutamate and N(2)-acetyl-L-ornithine (cyclic)
Step 1 of 1: Arginine biosynthesis bifunctional protein ArgJ, mitochondrial, gene KLTH0B04488g, UniProt C5DCN3, EC 2.3.1.35, 2.3.1.1
  N(2)-acetyl-L-ornithine + L-glutamate = N-acetyl-L-glutamate + L-ornithine [RHEA:15349]
  L-glutamate + acetyl-CoA = N-acetyl-L-glutamate + CoA + H(+) [RHEA:24292]
  Location: Mitochondrion matrix
  Function: Catalyzes two activities which are involved in the cyclic version of arginine biosynthesis: the synthesis of acetylglutamate from glutamate and acetyl-CoA, and of ornithine by transacetylation between acetylornithine and glutamate.
  Evidence for the pathway: by sequence model

Sub-pathway: N(2)-acetyl-L-ornithine from L-glutamate
Step 1 of 4: Arginine biosynthesis bifunctional protein ArgJ, mitochondrial, gene KLTH0B04488g, UniProt C5DCN3, EC 2.3.1.35, 2.3.1.1
  N(2)-acetyl-L-ornithine + L-glutamate = N-acetyl-L-glutamate + L-ornithine [RHEA:15349]
  L-glutamate + acetyl-CoA = N-acetyl-L-glutamate + CoA + H(+) [RHEA:24292]
  Location: Mitochondrion matrix
  Evidence for the pathway: by sequence model

Pathway: L-arginine biosynthesis (amino-acid biosynthesis) in Lachancea thermotolerans (strain ATCC 56472 / CBS 6340 / NRRL Y-8284) (Yeast) (Kluyveromyces thermotolerans).
